Bundle sheath cell, leaf
Zea mays, GreenCells

Tissue: leaf

Published markers (10):
- Zm00001d009589:  -; pcmdb
- Zm00001d021672:  -; pcmdb
- Zm00001d023516:  -; pcmdb
- Zm00001d027511:  -; pcmdb
- Zm00001d028471: pck1; pcmdb
- Zm00001d030786:  -; pcmdb
- Zm00001d037290:  -; pcmdb
- Zm00001d051156: ppck2; pcmdb
- Zm00001d052595:  -; pcmdb
- Zm00001d053446: kch3; pcmdb
